MNXR200555: reaction in the MetaNetX namespace

Reaction: a trisaccharide [side 1] = a trisaccharide [side 2]
Mass and charge balanced. Transport between compartments.
Compounds:
- a trisaccharide (MNXM1136844; metacycM:Trisaccharides)

The same reaction in each source database:
- MetaCyc RXN0-7204: a trisaccharide [inside] <=> a trisaccharide [outside]
